ERP29: pathway-derived functional interactions
Reactome functional interaction network. Organism: Homo sapiens.

- ERP29 is acted on by [expression control] ATF3, SPI1.